alkal2b (ZFIN:ZDB-GENE-111115-2)
GO-CAM causal activity model. Organism: Danio rerio.

Annotated activities:
- alkal2b acts causally upstream of or within iridophore differentiation [mutant phenotype: PMID 29317532]